Reaction: trans-2-C26-CoA (MNXM13078) + NADPH (MNXM738702) = C26-CoA (MNXM145631) + NADP(+) (MNXM5)
Not balanced or not checked.
Compounds:
- trans-2-C26-CoA (MNXM13078; seedM:cpd16841)
- NADPH (MNXM738702; chebi:57783), C21H26N7O17P3, charge -4, SMILES NC(=O)C1=CN([C@@H]2O[C@H](COP(=O)([O-])OP(=O)([O-])OC[C@H]3O[C@@H](N4C=NC5=C4N=CN=C5N)[C@H](OP(=O)([O-])[O-])[C@@H]3O)[C@@H](O)[C@H]2O)C=CC1
- C26-CoA (MNXM145631; keggC:C12146), C22H35N7O17P3S*, charge 0, SMILES [*]C(=O)SCCNC(=O)CCNC(=O)[C@H](O)C(C)(C)COP(=O)(O)OP(=O)(O)OC[C@H]1O[C@@H](N2C=NC3=C2N=CN=C3N)[C@H](O)[C@@H]1OP(=O)(O)O
- NADP(+) (MNXM5; chebi:58349), C21H25N7O17P3, charge -3, SMILES NC(=O)C1=CC=C[N+]([C@@H]2O[C@H](COP(=O)([O-])OP(=O)([O-])OC[C@H]3O[C@@H](N4C=NC5=C4N=CN=C5N)[C@H](OP(=O)([O-])[O-])[C@@H]3O)[C@@H](O)[C@H]2O)=C1

The same reaction in each source database:
- ModelSEED: NADPH + H+ + trans-2-C26-CoA = NADP + C26-CoA

Names: Enoyl reductase TSC13; TSC13_7

Source identifiers: ModelSEED rxn13105
MetaNetX MNXR137360
